Organism: Homo sapiens

Complexes listed under this subunit:
- [this subunit], OAZ1 [PDB, hu.MAP; PDB:4zgy, PDB:5bwa]
- [this subunit] x2 [PDB; PDB:1d7k, PDB:2on3, PDB:9b8m, PDB:7s3g, PDB:7u6p, PDB:7s3f, PDB:7u6u, PDB:2oo0]

Subunit: ODC1